Curated chemical-gene interactions, Comparative Toxicogenomics Database
Organism: Mus musculus

The compound results in increased phosphorylation of protein:
- Camk4, Creb1, Mapk1, Mapk3, Prkaca (PMID 30841431)
- Itpr1 (PMID 31054273)

The compound results in increased expression of protein:
- Bcl2, Bcl2l1 (PMID 30841431)
- Plcb1 (PMID 31054273)
- Tubb3 (PMID 30465881)

The compound results in increased expression of mRNA:
- Bcl2, Bcl2l1 (PMID 30841431)

The compound results in increased secretion of protein:
- Ins1 (PMID 31054273)

Interactions in context:
- the compound inhibits the reaction [Thapsigargin results in decreased expression of BCL2 protein] (PMID 30841431)
- the compound inhibits the reaction [Thapsigargin results in decreased expression of BCL2L1 protein] (PMID 30841431)
- the compound inhibits the reaction [Thapsigargin results in increased expression of CASP12 protein modified form] (PMID 30841431)
- the compound inhibits the reaction [Thapsigargin results in increased cleavage of CASP3 protein] (PMID 30841431)
- the compound inhibits the reaction [Thapsigargin results in increased cleavage of CASP9 protein] (PMID 30841431)
- 2-(2-amino-3-methoxyphenyl)-4H-1-benzopyran-4-one inhibits the reaction [the compound results in increased phosphorylation of CREB1 protein] (PMID 30841431)
- KN 62 inhibits the reaction [the compound results in increased phosphorylation of CREB1 protein] (PMID 30841431)
- N-(2-(4-bromocinnamylamino)ethyl)-5-isoquinolinesulfonamide inhibits the reaction [the compound results in increased phosphorylation of CREB1 protein] (PMID 30841431)
- the compound inhibits the reaction [IL1B protein results in increased expression of GFAP protein] (PMID 30465881)
- the compound binds to and results in increased activity of GPR55 protein (PMID 30841431)
- 4-(4-(3-hydroxyphenyl)-3-(4-methylphenyl)-6-oxo-1H,4H,5H,6H-pyrrolo(3,4-c)pyrazol-5-yl)benzoic acid inhibits the reaction [the compound inhibits the reaction [IL1B protein results in decreased expression of TUBB3 protein]] (PMID 30465881)
- the compound inhibits the reaction [IL1B protein results in decreased expression of TUBB3 protein] (PMID 30465881)
- the compound inhibits the reaction [IL1B protein results in increased expression of IL1R1 mRNA] (PMID 30465881)
- the compound inhibits the reaction [IL1B protein results in increased expression of IL6ST mRNA] (PMID 30465881)
- the compound promotes the reaction [IL1B protein results in increased expression of TNFRSF1B mRNA] (PMID 30465881)
- 1-(6-((3-methoxyestra-1,3,5(10)-trien-17-yl)amino)hexyl)-1H-pyrrole-2,5-dione inhibits the reaction [[the compound co-treated with Glucose] results in increased secretion of INS1 protein] (PMID 31054273)
- [the compound co-treated with Glucose] results in increased secretion of INS1 protein (PMID 31054273)
- 4-(4-(3-hydroxyphenyl)-3-(4-methylphenyl)-6-oxo-1H,4H,5H,6H-pyrrolo(3,4-c)pyrazol-5-yl)benzoic acid inhibits the reaction [the compound results in increased expression of TUBB3 protein] (PMID 30465881)

Effects on cell and tissue processes:
- 1-(6-((3-methoxyestra-1,3,5(10)-trien-17-yl)amino)hexyl)-1H-pyrrole-2,5-dione inhibits the reaction [the compound promotes the reaction [[Glucose affects cellular calcium ion homeostasis] which results in increased abundance of Calcium]], in Insulin-Secreting Cells, Cell Line, Intracellular Space (PMID 31054273)
- 2-aminoethoxydiphenyl borate inhibits the reaction [the compound promotes the reaction [[Glucose affects cellular calcium ion homeostasis] which results in increased abundance of Calcium]], in Insulin-Secreting Cells, Cell Line, Intracellular Space (PMID 31054273)
- the compound affects cellular calcium ion homeostasis, in Insulin-Secreting Cells, Cell Line, Intracellular Space (PMID 31054273)
- [the compound affects cellular calcium ion homeostasis] which results in increased abundance of Calcium, in Insulin-Secreting Cells, Cell Line, Intracellular Space (PMID 31054273)
- the compound promotes the reaction [[Glucose affects cellular calcium ion homeostasis] which results in increased abundance of Calcium], in Insulin-Secreting Cells, Cell Line, Intracellular Space (PMID 31054273)
- xestospongin C inhibits the reaction [[the compound affects cellular calcium ion homeostasis] which results in increased abundance of Calcium], in Insulin-Secreting Cells, Cell Line, Intracellular Space (PMID 31054273)
- xestospongin C inhibits the reaction [the compound promotes the reaction [[Glucose affects cellular calcium ion homeostasis] which results in increased abundance of Calcium]], in Insulin-Secreting Cells, Cell Line, Intracellular Space (PMID 31054273)
- Y 27632 inhibits the reaction [[the compound affects cellular calcium ion homeostasis] which results in increased abundance of Calcium], in Insulin-Secreting Cells, Cell Line, Intracellular Space (PMID 31054273)
- Y 27632 inhibits the reaction [the compound promotes the reaction [[Glucose affects cellular calcium ion homeostasis] which results in increased abundance of Calcium]], in Insulin-Secreting Cells, Cell Line, Intracellular Space (PMID 31054273)
- the compound inhibits the reaction [lipopolysaccharide, Escherichia coli O111 B4 results in increased cerebral cortex neuron differentiation], in Hippocampus, Neural Stem Cells (PMID 30465881)
- the compound results in increased cerebral cortex neuron differentiation, in Hippocampus, Neural Stem Cells (PMID 30465881)
- the compound inhibits the reaction [Thapsigargin results in increased negative regulation of cell population proliferation], in Insulin-Secreting Cells, Cell Line (PMID 30841431)
- the compound results in increased negative regulation of endoplasmic reticulum stress-induced intrinsic apoptotic signaling pathway, in Insulin-Secreting Cells, Cell Line (PMID 30841431)
- the compound inhibits the reaction [lipopolysaccharide, Escherichia coli O111 B4 results in increased negative regulation of neuroblast proliferation], in Hippocampus, Neural Stem Cells (PMID 30465881)
- CREB1 protein promotes the reaction [the compound inhibits the reaction [Thapsigargin results in increased positive regulation of apoptotic process]], in Insulin-Secreting Cells, Cell Line (PMID 30841431)
- GPR55 protein promotes the reaction [the compound inhibits the reaction [Thapsigargin results in increased positive regulation of apoptotic process]], in Insulin-Secreting Cells, Cell Line (PMID 30841431)
- the compound inhibits the reaction [Thapsigargin results in increased positive regulation of apoptotic process], in Insulin-Secreting Cells, Cell Line (PMID 30841431)
- [the compound results in decreased response to deep water] which results in increased positive regulation of ERK1 and ERK2 cascade, in Prefrontal Cortex (PMID 28800762)
- Y 27632 inhibits the reaction [[the compound results in decreased response to deep water] which results in increased positive regulation of ERK1 and ERK2 cascade], in Prefrontal Cortex (PMID 28800762)
- the compound promotes the reaction [lipopolysaccharide, Escherichia coli O111 B4 results in increased positive regulation of microglial cell activation], in Hippocampus, Microglia (PMID 30465881)
- the compound results in increased positive regulation of neuroblast proliferation, in Hippocampus, Neural Stem Cells (PMID 30465881)
- 1-(6-((3-methoxyestra-1,3,5(10)-trien-17-yl)amino)hexyl)-1H-pyrrole-2,5-dione inhibits the reaction [the compound results in decreased response to deep water] (PMID 28800762)
- 1-(6-((3-methoxyestra-1,3,5(10)-trien-17-yl)amino)hexyl)-1H-pyrrole-2,5-dione inhibits the reaction [[the compound results in decreased response to deep water] which results in decreased expression of GRIA1 protein], in Prefrontal Cortex (PMID 28800762)
- 1-(6-((3-methoxyestra-1,3,5(10)-trien-17-yl)amino)hexyl)-1H-pyrrole-2,5-dione inhibits the reaction [[the compound results in decreased response to deep water] which results in decreased expression of GRIN2A protein], in Prefrontal Cortex (PMID 28800762)
- GPR55 protein promotes the reaction [the compound results in decreased response to deep water] (PMID 28800762)
- GPR55 protein promotes the reaction [[the compound results in decreased response to deep water] which results in decreased expression of GRIA1 protein], in Prefrontal Cortex (PMID 28800762)
- GPR55 protein promotes the reaction [[the compound results in decreased response to deep water] which results in decreased expression of GRIN2A protein], in Prefrontal Cortex (PMID 28800762)
- the compound results in decreased response to deep water (PMID 28800762)
- [the compound results in decreased response to deep water] which results in decreased expression of GRIA1 protein, in Prefrontal Cortex (PMID 28800762)
- [the compound results in decreased response to deep water] which results in decreased expression of GRIN2A protein, in Prefrontal Cortex (PMID 28800762)
- Y 27632 inhibits the reaction [the compound results in decreased response to deep water] (PMID 28800762)
- Y 27632 inhibits the reaction [[the compound results in decreased response to deep water] which results in decreased expression of GRIA1 protein], in Prefrontal Cortex (PMID 28800762)
- Y 27632 inhibits the reaction [[the compound results in decreased response to deep water] which results in decreased expression of GRIN2A protein], in Prefrontal Cortex (PMID 28800762)
- the compound results in decreased response to immobilization stress (PMID 28800762)
- [the compound results in decreased response to immobilization stress] which results in decreased expression of GRIA1 protein (PMID 28800762)
- [the compound results in decreased response to immobilization stress] which results in decreased expression of GRIN2A protein (PMID 28800762)
- the compound inhibits the reaction [Phenylephrine results in increased vasoconstriction], in Mesenteric Arteries (PMID 17704827)

Compound: O-1602 compound (MeSH C568537)
